Organism: Homo sapiens

Subunits:
Transcription factor E2F4 (E2F4, UniProt Q16254). Transcription activator that binds DNA cooperatively with DP proteins through the E2 recognition site, 5'-TTTC[CG]CGC-3' found in the promoter region of a number of genes whose products are involved in cell cycle regulation or in DNA replication. The DRTF1/E2F complex functions in the control of cell-cycle progression from G1 to S phase. E2F4 binds with high affinity to RBL1 and RBL2. In some instances can also bind RB1. Specifically required for multiciliate cell differentiation: together with MCIDAS and E2F5, binds and activate genes required for centriole biogenesis.
Retinoblastoma-like protein 2 (RBL2, UniProt Q08999). Key regulator of entry into cell division. Directly involved in heterochromatin formation by maintaining overall chromatin structure and, in particular, that of constitutive heterochromatin by stabilizing histone methylation. Recruits and targets histone methyltransferases SUV420H1 and SUV420H2, leading to epigenetic transcriptional repression. Controls histone H4 'Lys-20' trimethylation. Probably acts as a transcription repressor by recruiting chromatin-modifying enzymes to promoters. Potent inhibitor of E2F-mediated trans-activation, associates preferentially with E2F5. Binds to cyclins A and E. Binds to and may be involved in the transforming capacity of the adenovirus E1A protein. May act as a tumor suppressor.

Enzyme or complex: E2F4-p130 complex